3-O-beta-D-glucopyranosyl-beta-D-glucuronide:phosphate alpha-D-glucosyltransferase
KEGG reaction R13125

Equation:
3-O-beta-D-Glucosyl-beta-D-glucuronoside + Orthophosphate <=> beta-D-Glucuronoside + D-Glucose 1-phosphate

Compounds:
  Orthophosphate (C00009, H3PO4)
  D-Glucose 1-phosphate (C00103, C6H13O9P)
  beta-D-Glucuronoside (C03033, C6H9O7R)
  3-O-beta-D-Glucosyl-beta-D-glucuronoside (C22633, C12H19O12R)

Enzymes:
  3-O-beta-D-glucopyranosyl-beta-D-glucuronide phosphorylase (EC 2.4.1.392)

Cross-references:
  RHEA: 78702
